# COL11A1 mutation
KEGG variant 1301v1, Homo sapiens
Type: Loss of function
Gene: COL11A1  collagen alpha-1(XI) chain isoform A preproprotein

[Variations]
* mutations; OmimVar: 120280

[Networks]
* Cytoskeleton in muscle cells (nt06539)

[Diseases]
* Deafness, autosomal dominant (H00604)
* Vitreoretinal degeneration (H00805)
* Fibrochondrogenesis (H02080)
* Marshall syndrome (H02081)
* Intervertebral disc disease (H02539)

[References]
* Tompson SW et al. Fibrochondrogenesis results from mutations in the COL11A1 type XI collagen gene. Am J Hum Genet 87:708-12 (2010) doi:10.1016/j.ajhg.2010.10.009
* Mio F et al. A functional polymorphism in COL11A1, which encodes the alpha 1 chain of type XI collagen, is associated with susceptibility to lumbar disc herniation. Am J Hum Genet 81:1271-7 (2007) doi:10.1086/522377
* Majava M et al. A report on 10 new patients with heterozygous mutations in the COL11A1 gene and a review of genotype-phenotype correlations in type XI collagenopathies. Am J Med Genet A 143A:258-64 (2007) doi:10.1002/ajmg.a.31586
* Rad A et al. Aberrant COL11A1 splicing causes prelingual autosomal dominant nonsyndromic hearing loss in the DFNA37 locus. Hum Mutat 42:25-30 (2021) doi:10.1002/humu.24136
